Organism: Escherichia coli K-12 MG1655
EC: 3.11.1.2

Pathways
Microbial metabolism in diverse environments (ec01120); Phosphonate and phosphinate metabolism (ec00440)

Metabolites
Acetic acid; Phosphate; Phosphonoacetate; Water

Protein: conserved protein (yjdM, b4108, UniProt P0AFJ1)